Pathway: polypeptide chain elongation
Organism: Corynebacterium aurimucosum (strain ATCC 700975 / DSM 44827 / CIP 107346 / CN-1) (Corynebacterium nigricans)

Class: Protein biosynthesis

Member: Elongation factor P, gene efp (cauri_1383), UniProt C3PGM2
  Location: Cytoplasm
  Function: Involved in peptide bond synthesis. Stimulates efficient translation and peptide-bond synthesis on native or reconstituted 70S ribosomes in vitro. Probably functions indirectly by altering the affinity of the ribosome for aminoacyl-tRNA, thus increasing their reactivity as acceptors for peptidyl transferase.
  Evidence for the pathway: by sequence model
